Organism: Mus musculus
Source: miRTarBase
Content: experimentally tested microRNA to target interactions; genes are those of the organism named

Weak evidence from HITS-CLIP聽, PMID 24038734 (1):
Map1b

microRNA: hsa-miR-6856-5p
